Pathway figure: Engineering Escherichia coli via introduction of the isopentenol utilization pathway to effectively produce geranyllinalool
Paper: Engineering Escherichia coli via introduction of the isopentenol utilization pathway to effectively produce geranyllinalool. Jin Chang, et al. Microb Cell Fact. 2024;23(NA). PMC11515624, F1
Text mining of the figure suggests these Homo sapiens genes: ATP8A2, WDTC1, EIF2AK3, RASA1, RGS6, PHKA2, ACHE, CRPPA, CTSL, NLN, MSX2

Caption: Development of a biosynthetic pathway for geranyllinalool production
